Peptidoglycan biosynthesis in Chelativorans sp. (strain BNC1)

Class: Cell wall biogenesis

Member: D-alanine--D-alanine ligase, gene ddl (Meso_2004), UniProt Q11GS8, EC 6.3.2.4
  2 D-alanine + ATP = D-alanyl-D-alanine + ADP + phosphate + H(+) [RHEA:11224]
  Cofactors: Mg(2+), Mn(2+)
  Location: Cytoplasm
  Function: Cell wall formation.
  Evidence for the pathway: by sequence model
Member: Phospho-N-acetylmuramoyl-pentapeptide-transferase, gene mraY (Meso_2010), UniProt Q11GS2, EC 2.7.8.13
  UDP-N-acetyl-alpha-D-muramoyl-L-alanyl-gamma-D-glutamyl-meso-2,6-diaminopimeloyl-D-alanyl-D-alanine + di-trans,octa-cis-undecaprenyl phosphate = di-trans,octa-cis-undecaprenyl diphospho-N-acetyl-alpha-D-muramoyl-L-alanyl-D-glutamyl-meso-2,6-diaminopimeloyl-D-alanyl-D-alanine + UMP [RHEA:28386]
  Cofactors: Mg(2+)
  Location: Cell inner membrane; Multi-pass membrane protein
  Evidence for the pathway: by sequence model
Member: Biosynthetic peptidoglycan transglycosylase, gene mtgA (Meso_3428), UniProt Q11CS6, EC 2.4.99.28
  [GlcNAc-(1->4)-Mur2Ac(oyl-L-Ala-gamma-D-Glu-L-Lys-D-Ala-D-Ala)](n)-di-trans,octa-cis-undecaprenyl diphosphate + beta-D-GlcNAc-(1->4)-Mur2Ac(oyl-L-Ala-gamma-D-Glu-L-Lys-D-Ala-D-Ala)-di-trans,octa-cis-undecaprenyl diphosphate = [GlcNAc-(1->4)-Mur2Ac(oyl-L-Ala-gamma-D-Glu-L-Lys-D-Ala-D-Ala)](n+1)-di-trans,octa-cis-undecaprenyl diphosphate + di-trans,octa-cis-undecaprenyl diphosphate + H(+) [RHEA:23708]
  Location: Cell inner membrane; Single-pass membrane protein
  Function: Peptidoglycan polymerase that catalyzes glycan chain elongation from lipid-linked precursors.
  Evidence for the pathway: by sequence model
Member: UDP-N-acetylglucosamine 1-carboxyvinyltransferase, gene murA (Meso_0192), UniProt Q11LX8, EC 2.5.1.7
  phosphoenolpyruvate + UDP-N-acetyl-alpha-D-glucosamine = UDP-N-acetyl-3-O-(1-carboxyvinyl)-alpha-D-glucosamine + phosphate [RHEA:18681]
  Location: Cytoplasm
  Function: Cell wall formation. Adds enolpyruvyl to UDP-N-acetylglucosamine.
  Evidence for the pathway: by sequence model
Member: UDP-N-acetylenolpyruvoylglucosamine reductase, gene murB (Meso_2005), UniProt Q11GS7, EC 1.3.1.98
  UDP-N-acetyl-alpha-D-muramate + NADP(+) = UDP-N-acetyl-3-O-(1-carboxyvinyl)-alpha-D-glucosamine + NADPH + H(+) [RHEA:12248]
  Cofactors: FAD
  Location: Cytoplasm
  Function: Cell wall formation.
  Evidence for the pathway: by sequence model
Member: UDP-N-acetylmuramate--L-alanine ligase, gene murC (Meso_2006), UniProt Q11GS6, EC 6.3.2.8
  UDP-N-acetyl-alpha-D-muramate + L-alanine + ATP = UDP-N-acetyl-alpha-D-muramoyl-L-alanine + ADP + phosphate + H(+) [RHEA:23372]
  Location: Cytoplasm
  Function: Cell wall formation.
  Evidence for the pathway: by sequence model
Member: UDP-N-acetylmuramoylalanine--D-glutamate ligase, gene murD (Meso_2009), UniProt Q11GS3, EC 6.3.2.9
  UDP-N-acetyl-alpha-D-muramoyl-L-alanine + D-glutamate + ATP = UDP-N-acetyl-alpha-D-muramoyl-L-alanyl-D-glutamate + ADP + phosphate + H(+) [RHEA:16429]
  Location: Cytoplasm
  Evidence for the pathway: by sequence model
Member: UDP-N-acetylmuramoyl-L-alanyl-D-glutamate--2,6-diaminopimelate ligase, gene murE (Meso_2012), UniProt Q11GS0, EC 6.3.2.13
  UDP-N-acetyl-alpha-D-muramoyl-L-alanyl-D-glutamate + meso-2,6-diaminopimelate + ATP = UDP-N-acetyl-alpha-D-muramoyl-L-alanyl-gamma-D-glutamyl-meso-2,6-diaminopimelate + ADP + phosphate + H(+) [RHEA:23676]
  Cofactors: Mg(2+)
  Location: Cytoplasm
  Evidence for the pathway: by sequence model
Member: UDP-N-acetylglucosamine--N-acetylmuramyl-(pentapeptide) pyrophosphoryl-undecaprenol N-acetylglucosamine transferase, gene murG (Meso_2007), UniProt Q11GS5, EC 2.4.1.227
  di-trans,octa-cis-undecaprenyl diphospho-N-acetyl-alpha-D-muramoyl-L-alanyl-D-glutamyl-meso-2,6-diaminopimeloyl-D-alanyl-D-alanine + UDP-N-acetyl-alpha-D-glucosamine = di-trans,octa-cis-undecaprenyl diphospho-[N-acetyl-alpha-D-glucosaminyl-(1->4)]-N-acetyl-alpha-D-muramoyl-L-alanyl-D-glutamyl-meso-2,6-diaminopimeloyl-D-alanyl-D-alanine + UDP + H(+) [RHEA:31227]
  Location: Cell inner membrane; Peripheral membrane protein; Cytoplasmic side
  Function: Cell wall formation. Catalyzes the transfer of a GlcNAc subunit on undecaprenyl-pyrophosphoryl-MurNAc-pentapeptide (lipid intermediate I) to form undecaprenyl-pyrophosphoryl-MurNAc-(pentapeptide)GlcNAc (lipid intermediate II).
  Evidence for the pathway: by sequence model
